Pathway: L-histidine biosynthesis
Organism: Xanthomonas campestris pv. campestris (strain B100)

Class: Amino-acid biosynthesis

Sub-pathway: L-histidine from 5-phospho-alpha-D-ribose 1-diphosphate
Step 1 of 9: ATP phosphoribosyltransferase, gene hisG (xcc-b100_2095), UniProt B0RSL3, EC 2.4.2.17
  1-(5-phospho-beta-D-ribosyl)-ATP + diphosphate = 5-phospho-alpha-D-ribose 1-diphosphate + ATP [RHEA:18473]
  Cofactors: Mg(2+)
  Regulation: Feedback inhibited by histidine.
  Location: Cytoplasm
  Function: Catalyzes the condensation of ATP and 5-phosphoribose 1-diphosphate to form N'-(5'-phosphoribosyl)-ATP (PR-ATP). Has a crucial role in the pathway because the rate of histidine biosynthesis seems to be controlled primarily by regulation of HisG enzymatic activity.
  Evidence for the pathway: by sequence model
Step 4 of 9: 1-(5-phosphoribosyl)-5-[(5-phosphoribosylamino)methylideneamino] imidazole-4-carboxamide isomerase, gene hisA (xcc-b100_2100), UniProt B0RSL8, EC 5.3.1.16
  1-(5-phospho-beta-D-ribosyl)-5-[(5-phospho-beta-D-ribosylamino)methylideneamino]imidazole-4-carboxamide = 5-[(5-phospho-1-deoxy-D-ribulos-1-ylimino)methylamino]-1-(5-phospho-beta-D-ribosyl)imidazole-4-carboxamide [RHEA:15469]
  Location: Cytoplasm
  Evidence for the pathway: by sequence model
Step 5 of 9: Imidazole glycerol phosphate synthase subunit HisF, gene hisF (xcc-b100_2101), UniProt B0RSL9, EC 4.3.2.10
  5-[(5-phospho-1-deoxy-D-ribulos-1-ylimino)methylamino]-1-(5-phospho-beta-D-ribosyl)imidazole-4-carboxamide + L-glutamine = D-erythro-1-(imidazol-4-yl)glycerol 3-phosphate + 5-amino-1-(5-phospho-beta-D-ribosyl)imidazole-4-carboxamide + L-glutamate + H(+) [RHEA:24793]
  Location: Cytoplasm
  Function: IGPS catalyzes the conversion of PRFAR and glutamine to IGP, AICAR and glutamate. The HisF subunit catalyzes the cyclization activity that produces IGP and AICAR from PRFAR using the ammonia provided by the HisH subunit.
  Evidence for the pathway: by sequence model
Step 6 of 9: Histidine biosynthesis bifunctional protein HisB, gene hisB (xcc-b100_2098), UniProt B0RSL6, EC 3.1.3.15, 4.2.1.19
  D-erythro-1-(imidazol-4-yl)glycerol 3-phosphate = 3-(imidazol-4-yl)-2-oxopropyl phosphate + H2O [RHEA:11040]
  L-histidinol phosphate + H2O = L-histidinol + phosphate [RHEA:14465]
  Cofactors: Mg(2+)
  Location: Cytoplasm
  Evidence for the pathway: by sequence model
Step 7 of 9: Histidinol-phosphate aminotransferase, gene hisC (xcc-b100_2097), UniProt B0RSL5, EC 2.6.1.9
  L-histidinol phosphate + 2-oxoglutarate = 3-(imidazol-4-yl)-2-oxopropyl phosphate + L-glutamate [RHEA:23744]
  Cofactors: pyridoxal 5'-phosphate
  Evidence for the pathway: by sequence model
Step 8 of 9: Histidine biosynthesis bifunctional protein HisB, gene hisB (xcc-b100_2098), UniProt B0RSL6, EC 3.1.3.15, 4.2.1.19
  D-erythro-1-(imidazol-4-yl)glycerol 3-phosphate = 3-(imidazol-4-yl)-2-oxopropyl phosphate + H2O [RHEA:11040]
  L-histidinol phosphate + H2O = L-histidinol + phosphate [RHEA:14465]
  Cofactors: Mg(2+)
  Location: Cytoplasm
  Evidence for the pathway: by sequence model
